L-cysteate(1-) (Homo sapiens): relations recorded in Recon X
Pathway Commons derived these pairs by rule from the database's reactions. Any PMIDs belong to those reactions, and may not test the pair.

L-cysteate(1-) is produced from 2-aminoacrylic acid [PMID 3346220, 6351723]; 3'-phosphonato-5'-adenylyl sulfate(4-) [PMID 3346220, 6351723]; 3-sulfino-L-alanine(1-); 3-sulfonatopyruvate(2-) [PMID 3346220]; L-glutamate(1-) [PMID 3346220].
L-cysteate(1-) is used to produce 3-sulfonatopyruvate(2-) [PMID 3346220]; L-glutamate(1-) [PMID 3346220]; taurine.
L-cysteate(1-) reacts with 2-oxoglutarate(2-) [PMID 3346220].